Complex: High-throughput cluster 300
Organism: Saccharomyces cerevisiae S288C
Source: YHTP2008, clusters from affinity purification and mass spectrometry

Subunits:
1. AAP1
2. AAP1'